a 2-acylglycerol + H2O = glycerol + a fatty acid + H(+)
Rhea reaction RHEA:44688

Participants:
- a 2-acylglycerol [2-monoglyceride]: CHEBI:17389; formula C4H7O4R, charge 0; SMILES [1*]C(=O)OC(CO)CO
- H2O [water]: CHEBI:15377; formula H2O, charge 0; SMILES O
- glycerol: CHEBI:17754; formula C3H8O3, charge 0; SMILES OCC(O)CO
- a fatty acid [fatty acid anion]: CHEBI:28868; formula CO2R, charge -1; SMILES *C(=O)[O-]
- H(+) [hydron]: CHEBI:15378; formula H, charge 1; SMILES [H+]
Reaction SMILES (left to right): [1*]C(=O)OC(CO)CO.[H]O[H]>>OCC(O)CO.*C(=O)[O-].[H+]
Status: approved, chemically balanced.
Gene Ontology function: GO:0047372 monoacylglycerol lipase activity
Cross-references: Reactome R-HSA-1482543.2
Specific form of: a monoacylglycerol + H2O = glycerol + a fatty acid + H(+) (RHEA:15245)
General form of 4 reaction(s):
- 2-(5Z,8Z,11Z,14Z-eicosatetraenoyl)-glycerol + H2O = glycerol + (5Z,8Z,11Z,14Z)-eicosatetraenoate + H(+) (RHEA:26132)
- 2-(9Z-octadecenoyl)-glycerol + H2O = glycerol + (9Z)-octadecenoate + H(+) (RHEA:38491)
- 2-hexadecanoylglycerol + H2O = glycerol + hexadecanoate + H(+) (RHEA:39963)
- 2-(9Z,12Z-octadecadienoyl)-glycerol + H2O = (9Z,12Z)-octadecadienoate + glycerol + H(+) (RHEA:44732)

Enzymes curated in Swiss-Prot (9 proteins, 5 organisms):
- Homo sapiens (Human): MGLL, Monoglyceride lipase (Q99685; physiological direction left-to-right; experimental; PMID:19029917, PMID:20079333, PMID:21049984, PMID:22969151, PMID:24368842); ABHD6, Monoacylglycerol lipase ABHD6 (Q9BV23; physiological direction left-to-right; experimental; PMID:22969151)
- Mus musculus (Mouse): Mgll, Monoglyceride lipase (O35678; physiological direction left-to-right; experimental; PMID:18096503, PMID:20554061); Abhd6, Monoacylglycerol lipase ABHD6 (Q8R2Y0; physiological direction left-to-right; experimental; PMID:18096503)
- Rattus norvegicus (Rat): Abhd6, Monoacylglycerol lipase ABHD6 (Q5XI64; physiological direction left-to-right; by similarity); Mgll, Monoglyceride lipase (Q8R431; physiological direction left-to-right; experimental; PMID:17649977)
- Bos taurus (Bovine): ABHD6, Monoacylglycerol lipase ABHD6 (Q1LZ86; physiological direction left-to-right; by similarity)
- Xenopus laevis (African clawed frog): abhd6-a, Monoacylglycerol lipase abhd6-A (Q6GLL2; physiological direction left-to-right; by similarity); abhd6-b, Monoacylglycerol lipase abhd6-B (Q7SY73; physiological direction left-to-right; by similarity)

Literature: PMID:11927584, PMID:20554061
